EC 3.4.17.1: carboxypeptidase A (BRENDA) (part 4 of 5)
Reaction: release of a C-terminal amino acid, but little or no action with -Asp, -Glu, -Arg, -Lys or -Pro

Phoon, L.; Burton, N.A. Assessment of a mechanism for reactive inhibition of carboxypeptidase A with QM/MM methods (2005), J. Mol. Graph. Model., 24, 94-101.
Organisms: Bos taurus
Metals and ions: Zn2+
Inhibitors (-): N-(2-chloroethyl)-N-methylphenylalanine (both enantiomers, computational analysis of the mechanism for reactive inhibition, quantum mechanical and molecular mechanical methods, the inhibitor enantiomers both bind at the active site and perform nucleophilic deactivation involving cofactor Zn2+, overview)

Dominguez-Munoz, J.E.; Martinez, S.M.; Leodolter, A.; Malfertheiner, P. Quantification of pancreatic zinc output as pancreatic function test: making the secretin-caerulein test applicable to clinical practice (2004), Pancreatology, 4, 57-62.
Organisms: Homo sapiens
Substrates and products: hippuryl-L-phenylalanine + H2O -> hippuric acid + L-phenylalanine
Metals and ions: Zn2+ (metalloenzyme, the amount of zinc excreted by the pancreas is related to enzyme output, quantitative determination, overview)
Specific activity: modulation of the secretin-caerulin-test for determnination of enzyme as well as zinc exocrine out of the pancreas, overview
Source tissue: pancreas

Pallares, I.; Bonet, R.; Garcia-Castellanos, R.; Ventura, S.; Aviles, F.X.; Vendrell, J.; Gomis-Rueth, F.X. Structure of human carboxypeptidase A4 with its endogenous protein inhibitor, latexin (2005), Proc. Natl. Acad. Sci. USA, 102, 3978-3983.
Organisms: Homo sapiens
Substrates and products: N-(methoxyphenyl-azoformyl)-Phe-OH + H2O -> ?; N-[3-(2-furyl)acryloyl]-Phe-Phe + H2O -> ?
Inhibitors (-): latexin (cloned from human brain and expressed in Escherichia coli, CPA4-latexin complex structure determination and analysis)
Ki: 0.000003 mM for latexin (pH 7.5, recombinant CPA4)
pH optimum: 7.5 (assay at)
Crystal structure: purified recombinant CPA4 in complex with latexin, hanging drop vapour diffusion method, 0.001 ml of 7 mg/ml protein solution is mixed with 0.001 ml reservoir solution containing 40% 2-methyl-2,4-pentanediol, 0.1 M [bis(2-hydroxyethyl)amino]tris(hydroxymethyl)methane, pH 6.5, and with 0.002 ml 40% acetone, 20°C, X-ray diffraction structure determination and analysis at 1.6 A resolution
Cloning: expression of CPA4 in Pichia pastoris, scecretion of the recombinant enzyme to the culture medium
Names used: carboxypeptidase A4; CPA4

Mouradov, D.; Craven, A.; Forwood, J.K.; Flanagan, J.U.; Garcia-Castellanos, R.; Gomis-Rueth, F.X.; Hume, D.A.; Martin, J.L.; Kobe, B.; Huber, T. Modelling the structure of latexin-carboxypeptidase A complex based on chemical cross-linking and molecular docking (2006), Protein Eng. Des. Sel., 19, 9-16.
Organisms: Bos taurus
Protein: CPA1 (P00730)
Inhibitors (-): latexin (from mouse recombinantly expressed as His-tagged enzyme in Escherichia coli and purified, overview, analysis of complex formation with CPAI, overview)
Source tissue: commercial preparation
Molecular weight: enzyme-inhibitor complex
Purification: further purification of commercial preparation by gel filtration in presence of Zn2+ and latexin
Names used: CPAI

El-Ebiarie, A.S.; Taha, N.; Abd El-Meguid, A.; Mustafa, M.A. A preliminary characterization of digestive protease in the midgut of the third larval instar of Gasterophilus intestinalis (2005), Vet. Med. J. Giza, 53, 5-23.
Organisms: Gasterophilus intestinalis
Substrates and products: hippuryl-DL-phenyllactic acid + H2O -> hippuric acid + DL-phenyllactic acid
Inhibitors (-): no inhibition by pyrantel tartrate, 12.5% in the anthelmintic drug Banminth
Source tissue: larva (third larval instar); midgut (of the third larval instar)
pH optimum: 9

Chen, Z.Q.; He, S.H. Cloning and expression of human colon mast cell carboxypeptidase (2004), World J. Gastroenterol., 10, 342-347.
Organisms: Homo sapiens
Substrates and products: hippuryl-L-phenylalanine + H2O -> hippuric acid + L-phenylalanine
Specific activity: 11.7 µmol/min/mg (recombinant enzyme secreted from Pichia pastoris, cell-free supernatant)
Source tissue: colon (mast cell); mast cell
Subunits: x * 80000, recombinant fusion enzyme expressed in Escherichia coli, SDS-PAGE, x * 36000, recombinant detagged enzyme expressed in Escherichia coli, SDS-PAGE, x * 37000, recombinant enzyme expressed in Pichia pastoris, SDS-PAGE
Molecular weight: 36000 Da (x * 80000, recombinant fusion enzyme expressed in Escherichia coli, SDS-PAGE, x * 36000, recombinant detagged enzyme expressed in Escherichia coli, SDS-PAGE, x * 37000, recombinant enzyme expressed in Pichia pastoris, SDS-PAGE); 37000 Da (x * 80000, recombinant fusion enzyme expressed in Escherichia coli, SDS-PAGE, x * 36000, recombinant detagged enzyme expressed in Escherichia coli, SDS-PAGE, x * 37000, recombinant enzyme expressed in Pichia pastoris, SDS-PAGE); 80000 Da (x * 80000, recombinant fusion enzyme expressed in Escherichia coli, SDS-PAGE, x * 36000, recombinant detagged enzyme expressed in Escherichia coli, SDS-PAGE, x * 37000, recombinant enzyme expressed in Pichia pastoris, SDS-PAGE)
pH optimum: 7.5 (assay at)
Temperature optimum: 25 °C (assay at)
Cloning: DNA and amino acid sequence determination and analysis, expression in Escherichia coli as maltose binding protein-fusion protein with low activity level, methanol-inducible expression in Pichia pastoris with a high activity of the secreted recombinant enzyme
Purification: recombinant maltose binding protein-fusion enzyme from Escherichia coli by amylose affinity chromatography, digestion with thrombin, and heparin affinity chromatography
Names used: colon mast cell carboxypeptidase; MC-CP

Bayes, A.; Fernandez, D.; Sola, M.; Marrero, A.; Garcia-Pique, S.; Aviles, F.X.; Vendrell, J.; Gomis-Rueth, F.X. Caught after the act: a human A-type metallocarboxypeptidase in a product complex with a cleaved hexapeptide (2007), Biochemistry, 46, 6921-6930.
Organisms: Homo sapiens
Protein: CPA4 (Q9UI42)
Substrates and products: N-(4-methoxyphenyl-azoformyl)-L-Phe + H2O -> ?; Phe-Asn-Arg-Pro-Val + H2O -> ? (used as substrate in the activity assay); Phe-Asn-Arg-Pro-Val-Asp + H2O -> ? (used as substrate in the activity assay); Phe-Asn-Arg-Pro-Val-Val + H2O -> ? (used as substrate in the activity assay)
Metals and ions: Zn2+
Activators (+): Trypsin (activates zymogen)
Inhibitors (-): Gly-Asn-Arg-Pro-Thr; Gly-Asn-Arg-Pro-Val-Thr; Phe-Asn-Arg-Ala-Val-Asp; Phe-Asn-Arg-Ala-Val-Val; Phe-Asn-Arg-Pro-Val; Phe-Asn-Arg-Pro-Val-Asp; Phe-Asn-Arg-Pro-Val-Val
IC50: 0.63 mM for Phe-Asn-Arg-Ala-Val-Val; 0.71 mM for Phe-Asn-Arg-Pro-Val-Val; 0.72 mM for Phe-Asn-Arg-Ala-Val-Asp; 0.91 mM for Phe-Asn-Arg-Pro-Val-Asp; 2.5 mM for Gly-Asn-Arg-Pro-Thr; 4 mM for Phe-Asn-Arg-Pro-Val; 5 mM for Phe-Asn-Arg-Pro-Val (IC50 4-6 mM)
Source tissue: prostate cancer cell
pH optimum: 8 (activity assay)
Crystal structure: CPA4-hexapeptide complex crystallized by sitting drop vapor diffusion method, to 1.6 A resolution; structural details of a true cleaved double-product complex with a hexapeptide of human ocarboxypeptidase A4 employing diffraction data to 1.6 A resolution are provided
Cloning: hCPA4 is produced as a zymogen through recombinant heterologous overexpression using vector pPIC9 and the methylotrophic yeast Pichia pastoris; produced as a zymogen through recombinant heterologous overexpression using vector pPIC9 and the methylotrophic yeast Pichia pastoris as expression host
Purification: by anion-exchange chromatography; the active protein is obtained through tryptic activation, the resulting protein-product complex is subsequently purified by anion-exchange chromatography
Application: medicine (engaged in prostate cancer)
Names used: A-type metallocarboxypeptidase; carboxypeptidase a; carboxypeptidase A4; CPA4; hCPA4

Hershfield, J.R.; Pattabiraman, N.; Madhavarao, C.N.; Namboodiri, M.A. Mutational analysis of aspartoacylase: implications for Canavan disease (2007), Brain Res., 1148, 1-14.
Organisms: Homo sapiens
Substrates and products: N-acetyl-L-aspartate -> acetate + L-aspartate
Metals and ions: Zn2+
Variants: A305E (tested Canavan Disease mutation, results in undetectable enzyme activity); A57T (untested Canavan Disease mutation, results in undetectable enzyme activity); C124A (alanine substitution of Cys124, residue indicates by homology modelling to be in close proximity and in the proper orientation for disufide bonding); C152A (alanine substitution of Cys152, residue indicates by homology modelling to be in close proximity and in the proper orientation for disufide bonding); C152W (tested Canavan Disease mutation, results in undetectable enzyme activity); C61A (mutant for analyzing the biochemical basis for undetectable ASPA activity, and for testing of the hypothesis, that ASPA is a zinc-dependent metalloenzyme); C61S (mutant for analyzing the biochemical basis for undetectable ASPA activity, and for testing of the hypothesis, that ASPA is a zinc-dependent metalloenzyme); C61W (mutant for analyzing the biochemical basis for undetectable ASPA activity, and for testing of the hypothesis, that ASPA is a zinc-dependent metalloenzyme); D204H (mutant for analyzing the biochemical basis for undetectable ASPA activity, and for testing of the hypothesis, that ASPA is a zinc-dependent metalloenzyme); D249V (tested Canavan Disease mutation, results in undetectable enzyme activity); D68A (tested Canavan Disease mutation, results in undetectable enzyme activity); E178A (mutation of the general proton donor); E214X (tested Canavan Disease mutation, results in undetectable enzyme activity); E24D (mutation of a putative zinc-binding residue); E24G (mutation of a putative zinc-binding residue, tested Canavan Disease mutation, results in undetectable enzyme activity); E24H (mutant for analyzing the biochemical basis for undetectable ASPA activity, and for testing of the hypothesis, that ASPA is a zinc-dependent metalloenzyme); E24H/H116E (mutant designed to switch the order of the zinc-binding residues); E285A (tested Canavan Disease mutation); F295S (untested Canavan Disease mutation, results in undetectable enzyme activity); G274R (untested Canavan Disease mutation, results in undetectable enzyme activity); H116E (mutant for analyzing the biochemical basis for undetectable ASPA activity, and for testing of the hypothesis, that ASPA is a zinc-dependent metalloenzyme); H116G (mutation of a putative zinc-binding residue); H21E/E24H (mutant designed to switch the order of the zinc-binding residues); H21G (mutation of a putative zinc-binding residue); H21P (untested Canavan Disease mutation, results in undetectable enzyme activity); I143T (untested Canavan Disease mutation, results in undetectable enzyme activity); K213E/G274R (untested Canavan Disease mutation, results in undetectable enzyme activity); M195R (untested Canavan Disease mutation, results in undetectable enzyme activity); P183H (untested Canavan Disease mutation); R63N (mutation that affects transition state stabilization); R71N (mutation that affects substrate carboxyl binding)
Molecular weight: 38000 Da (native ASPA expessed in COS-7 cells, determined by immunoblotting); 52000 Da (recombinant human ASPA fused to N-terminal thioredoxin and C-terimal V5 and a 6x-histidine tag, analyzed by SDS-PAGE)
Cloning: full-length human ASPA cDNA is subcloned into the pcDNA3.1/V5-His-TOPO vector, for bacterial expression mutants are generated directly in the pBAD/Thio-TOPO vector
Purification: using nickel affinity chromatography
Application: medicine (mutations that results in near undetectable activity of aspartocyclase correlate with Canavan Disease, a neurodegenerative disorder usually fatal during childhood)
Names used: ASPA; aspartoacyclase; carboxypeptidase a

Garabelli, P.J.; Modrall, J.G.; Penninger, J.M.; Ferrario, C.M.; Chappell, M.C. Distinct roles for angiotensin-converting enzyme 2 and carboxypeptidase A in the processing of angiotensins within the murine heart (2008), Exp. Physiol., 93, 613-621.
Organisms: Mus musculus
Inhibitors (-): benzylsuccinate
Source tissue: heart
Variants: in agiotensin-converting enzyme -/- mice the addition of the carboxypeptidase A inhibitor benzylsuccinate essentially abolishs the formation of Ang(1-9) and increases the levels of angiotensin I in cardiac membranes
Names used: carboxypeptidase a

Peteri, Z.; Teren, J.; Vagvoelgyi, C.; Varga, J. Ochratoxin degradation and adsorption caused by astaxanthin-producing yeasts (2007), Food Microbiol., 24, 205-210.
Organisms: Phaffia rhodozyma, Phaffia rhodozyma CBS 5905
Substrates and products: ochratoxin A + H2O -> ochratoxin alpha + L-beta-phenylalanine [Phaffia rhodozyma, Phaffia rhodozyma CBS 5905]
Metals and ions: metalloprotease [Phaffia rhodozyma]
Inhibitors (-): 1,10-phenanthroline [Phaffia rhodozyma]; EDTA [Phaffia rhodozyma]
Localisation: cell bound [Phaffia rhodozyma]
Temperature optimum: 30 °C [Phaffia rhodozyma]
Names used: carboxypeptidase [Phaffia rhodozyma]

Dorrah, M.A.; El-Bassiony, G.M. Identification of digestive hydrolases in the larval midgut of the camel nasal bot fly Cephalopina titillator Clark (Diptera: Oestridae) (2007), J. Egypt. Soc. Parasitol., 37, 541-556.
Organisms: Cephalopina titillator
Substrates and products: hippuryl-DL-phenyllactate + H2O -> hippuric acid + DL-phenyllactate
Source tissue: midgut
pH optimum: 8.5
Names used: carboxypeptidase a

Schneider, L.A.; Schlenner, S.M.; Feyerabend, T.B.; Wunderlin, M.; Rodewald, H.R. Molecular mechanism of mast cell mediated innate defense against endothelin and snake venom sarafotoxin (2007), J. Exp. Med., 204, 2629-2639.
Organisms: Mus musculus
Substrates and products: endothelin + H2O -> ? (removal of the C-terminal tryptophan); N-[4-methoxyphenylazoformyl]-Phe-OH + H2O -> ?; N-[4-methoxyphenylazoformyl]-Phe-OH + H2O -> ? (assay substrate); sarafotoxin + H2O -> ? (removal of the C-terminal tryptophan); sarafotoxin 6b + H2O -> ?
Localisation: secretory granule
Source tissue: mast cell
Variants: E378A (Glu378 is crucial for ligand binding and hydrolysis of substrate peptide bond); Y356L (Tyr356 is crucial for ligand binding and hydrolysis of substrate peptide bond); Y356L/E378A (mutant expresses about 80% of the amount of Mc-cpa compared to the wild type enzyme, the mutant enzyme lacks activity)
Molecular weight: 42000 Da (determined by SDS-PAGE and Western blotting)
Cloning: a pBSK-based vector construct is used for gene targeting
Application: medicine (mc-CPA is an essential effector molecule providing a very rapid and life-saving response of toxin neutralization in vivo)
Names used: carboxypeptidase a; CPA3; mast cell carboxypeptidase A; MC-CPA; MC-CPA (mast cell carboxypeptidase A)

Geoffrey, R.; Jia, S.; Kwitek, A.E.; Woodliff, J.; Ghosh, S.; Lernmark, A.; Wang, X.; Hessner, M.J. Evidence of a functional role for mast cells in the development of type 1 diabetes mellitus in the BioBreeding rat (2006), J. Immunol., 177, 7275-7286.
Organisms: Rattus norvegicus
Protein: Cpa1 (P00731)
Localisation: secretory granule
Source tissue: mast cell; pancreas
Application: medicine (results offer new opportunities for intervention and therapy of initiation and progression of autoimmune diseases)
Names used: carboxypeptidase a; CPA1

Pejler, G.; Aabrink, M.; Ringvall, M.; Wernersson, S. Mast cell proteases (2007), Adv. Immunol., 95, 167-255.
Organisms: Homo sapiens, Mus musculus, Rattus norvegicus
Substrates and products: angiotensin I + H2O -> angiotensin II + His-Leu (shown in an ex vivo system of peritoneal exudates cells) [Homo sapiens, Mus musculus, Rattus norvegicus]; angiotensin I + H2O -> des-Leu10 angiotensin I + Leu [Homo sapiens, Mus musculus, Rattus norvegicus]; apoB-100 + H2O -> ? [Homo sapiens, Mus musculus, Rattus norvegicus]; ET-1 + H2O -> ? [Homo sapiens, Mus musculus, Rattus norvegicus]; Leu5-enkephalin + H2O -> ? [Homo sapiens, Mus musculus, Rattus norvegicus]; neurotensin + H2O -> ? [Homo sapiens, Mus musculus, Rattus norvegicus]; sarafotoxin + H2O -> ? [Homo sapiens, Mus musculus, Rattus norvegicus]
Activators (+): proteoglycan (there is evidence indicating that the processing of pro-MC-CPA into active protease is dependent on proteoglycan) [Homo sapiens, Mus musculus, Rattus norvegicus]
Inhibitors (-): latexin [Rattus norvegicus]
Localisation: secretory granule [Mus musculus]
Source tissue: intestinal mucosa [Homo sapiens, Mus musculus]; mast cell [Homo sapiens, Mus musculus, Rattus norvegicus]; peritoneum [Mus musculus]; secretion [Homo sapiens]; skin [Homo sapiens, Mus musculus]
Post-translational modification: proteolytic modification (cleavage of the signal peptide and subsequent cleavage of the propeptide results in the formation of the mature enzyme) [Homo sapiens, Mus musculus, Rattus norvegicus]
Application: medicine (mast cell-proteases are considered as promising drug targets) [Homo sapiens]
Names used: carboxypeptidase a [Homo sapiens, Mus musculus, Rattus norvegicus]; CPA [Homo sapiens, Mus musculus, Rattus norvegicus]; MC-CPA [Homo sapiens, Mus musculus, Rattus norvegicus]

Hennig, A.; Florea, M.; Roth, D.; Enderle, T.; Nau, W.M. Design of peptide substrates for nanosecond time-resolved fluorescence assays of proteases: 2,3-Diazabicyclo[2.2.2]oct-2-ene as a noninvasive fluorophore (2007), Anal. Biochem., 360, 255-265.
Organisms: Bos taurus
Substrates and products: glycyl-L-serylglycyl-L-seryl-N-(2,3-diazabicyclo[2.2.2]oct-2-en-1-ylmethyl)-L-asparaginylglycyl-L-seryl-L-tryptophan + H2O -> glycyl-L-serylglycyl-L-seryl-N-(2,3-diazabicyclo[2.2.2]oct-2-en-1-ylmethyl)-L-asparaginylglycyl-L-serine + L-tryptophan (2,3-diazabicyclo[2.2.2]oct-2-ene-labeled asparagine as a fluorescent amino acid); N-(2,3-diazabicyclo[2.2.2]oct-2-en-1-ylmethyl)-L-asparaginylglycyl-L-tryptophan + H2O -> N-(2,3-diazabicyclo[2.2.2]oct-2-en-1-ylmethyl)-L-asparaginylglycine + L-tryptophan (2,3-diazabicyclo[2.2.2]oct-2-ene-labeled asparagine as a fluorescent amino acid); N-(2,3-diazabicyclo[2.2.2]oct-2-en-1-ylmethyl)-L-asparaginylglycylglycyl-L-tryptophan + H2O -> N-(2,3-diazabicyclo[2.2.2]oct-2-en-1-ylmethyl)-L-asparaginylglycylglycine + L-tryptophan (2,3-diazabicyclo[2.2.2]oct-2-ene-labeled asparagine as a fluorescent amino acid); N2acetyl-N-(2,3-diazabicyclo[2.2.2]oct-2-en-1-ylmethyl)-L-asparaginyl-L-tryptophan + H2O -> N2-acetyl-N-(2,3-diazabicyclo[2.2.2]oct-2-en-1-ylmethyl)-L-asparagine + L-tryptophan (2,3-diazabicyclo[2.2.2]oct-2-ene-labeled asparagine as a fluorescent amino acid)
Specific activity: 64 µmol/min/mg
Source tissue: pancreas
Temperature optimum: 25 °C (kinetic assay)
Names used: carboxypeptidase a

Braga, T.; Grujic, M.; Lukinius, A.; Hellman, L.; Abrink, M.; Pejler, G. Serglycin proteoglycan is required for secretory granule integrity in mucosal mast cells (2007), Biochem. J., 403, 49-57.
Organisms: Mus musculus
Localisation: secretory granule
Source tissue: bone marrow; mast cell (mucosal mast cell)
Names used: carboxypeptidase a; CPA

Mustafi, D.; Smith, C.M.; Makinen, M.W.; Lee, R.C. Multi-block poloxamer surfactants suppress aggregation of denatured proteins (2008), Biochim. Biophys. Acta, 1780, 7-15.
Organisms: Bos taurus
Substrates and products: O-(trans-p-chlorocinnamoyl)-L-beta-phenyllactate + H2O -> ?
Metals and ions: Zn2+
Activators (+): the capacity of poloxamer 188 to suppress aggregation of denaturated carboxypeptidase A is compared to that of polyethylenglycol
Source tissue: pancreas
pH optimum: 7.5 (activity assay)
Temperature optimum: 24 °C (activity assay)
Application: biotechnology (multi-block, surfactant copolymers are suitable for applications in which refolding of denaturated or misfolded proteins and suppression of aggregation are important objects)
Names used: carboxypeptidase a; CPA4

Ke, S.; Wright, J.C.; Kwon, G.S. Avidin-biotin-PEG-CPA complexes as potential EPR-directed therapeutic protein carriers: preparation and characterization (2007), Bioconjug. Chem., 18, 1644-1650.
Organisms: Bos taurus
Molecular weight: 105700 Da (biotin-PEG(5000)-carboxypeptidase complex, stoichiometry with avidin 1 : 1, determined by MALDI-TOF); 142300 Da (biotin-PEG(3400)-carboxypeptidase complex, stoichiometry with avidin 1 : 2, determined by MALDI-TOF); 146300 Da (biotin-PEG(3400)-carboxypeptidase-PEG(2000) complex, stoichiometry with avidin 1 : 2, determined by MALDI-TOF); 233000 Da (biotin-PEG(5000)-carboxypeptidase-PEG(2000) complex, stoichiometry with avidin 1 : 4, determined by MALDI-TOF)
Purification: the biotin-PEGylated carboxypeptidase complex is purified by gel filtration
Application: medicine (the avidin-biotin-PEGylated-carboxypeptidase complex has a great potential as a therapeutic protein delivery system for solid tumor prodrug targeting)
Names used: carboxypeptidase a; CPA

Abrunhosa, L.; Venancio, A. Isolation and purification of an enzyme hydrolyzing ochratoxin A from Aspergillus niger (2007), Biotechnol. Lett., 29, 1909-1914.
Organisms: Aspergillus niger
Substrates and products: ochratoxin A + H2O -> ochratoxin alpha + L-beta-phenylalanine
Inhibitors (-): EDTA (10 mM)
KM: 0.5 mM for ochratoxin A; 1.1 mM for ochratoxin A
Specific activity: 0.09 µmol/min/mg (carboxypeptidase A, pH 5.6); 2.8 µmol/min/mg (Aspergillus niger extract, pH 5.6); 2.8 µmol/min/mg (carboxypeptidase A, pH 7.5); 9.2 µmol/min/mg (Aspergillus niger extract, pH 8.5); 10.8 µmol/min/mg (carboxypeptidase A, pH 8.5); 14.4 µmol/min/mg (culture filtrate); 33.5 µmol/min/mg (Aspergillus niger extract, pH 7.5); 33.5 µmol/min/mg (purification step acetone precipitation); 35.8 µmol/min/mg (purification step Macro-Prep High Q)
pH optimum: 7.5 (activity assay)
Temperature optimum: 37 °C (activity assay)
Purification: the enzyme is purified from the culture medium by acetone precipitation and Macro-Prep High Q anion exchange chromatography
Application: food industry (the application of the novel ochratoxin A hydrolytic enzyme to reduce the ochratoxin A contents on some food or feed products is under evaluation)
Names used: carboxypeptidase a; ochratoxin A hydrolytic enzyme

Schmidt, D.; Brennan, S.O. Modified form of the fibrinogen Bbeta chain (des-Gln Bbeta), a potential long-lived marker of pancreatitis (2007), Clin. Chem., 53, 2105-2111.
Organisms: Bos taurus
Source tissue: pancreas
Application: medicine (increased activity of carboxypeptidase A has been demonstrated in plasma samples from patients with pancreatitis)
Names used: carboxypeptidase a; CPA

Matsugi, S.; Hamada, T.; Shioi, N.; Tanaka, T.; Kumada, T.; Satomura, S. Serum carboxypeptidase A activity as a biomarker for early-stage pancreatic carcinoma (2007), Clin. Chim. Acta, 378, 147-153.
Organisms: Homo sapiens
Substrates and products: N-acetyl-phenylalanyl-L-3-thiaphenylalanine + H2O -> ? (assay substrate)
Activators (+): Trypsin (procarboxypeptidase A, pro CPA, is converted into the active form of CPA by trypsin)
Inhibitors (-): DL-benzylsuccinic acid
Source tissue: serum
pH range: 4-4.9
Temperature optimum: 37 °C (activity assay)
Application: medicine (assay of total-carboxypeptidase A, the active form of CPA and pro CPA, in serum might be useful for the surveillance of early-stage pancreatic carcinoma)
Names used: carboxypeptidase a

Bernkop-Schnuerch, A.; Schmitz, T. Presystemic metabolism of orally administered peptide drugs and strategies to overcome it (2007), Curr. Drug Metab., 8, 509-517.
Organisms: Homo sapiens
Natural substrates and products: hippuryl-L-phenylalanine + H2O -> ?
Inhibitors (-): EDTA
Source tissue: pancreas (luminally secreted protease)
Names used: carboxypeptidase a

Yamamoto, T.; Yamato, E.; Taniguchi, H.; Shimoda, M.; Tashiro, F.; Hosoi, M.; Sato, T.; Fujii, S.; Miyazaki, J. Stimulation of cAMP signaling allows isolation of clonal pancreatic precursor cells from adult mouse pancreas (2006), Diabetologia, 49, 2359-2367.
Organisms: Mus musculus
Activators (+): infection with Ptf1a-expressing adenovirus vector induces the expression of the gene for carboxypeptidase in Pdx-1-positive pancreatic duct-derived (PPPD) cells
Source tissue: pancreas (duct cell of the pancreas, pancreatic ductal epithelial cell)
Names used: carboxypeptidase a; carboxypeptidase A1

Bonferoni, M.C.; Sandri, G.; Rossi, S.; Ferrari, F.; Gibin, S.; Caramella, C. Chitosan citrate as multifunctional polymer for vaginal delivery. Evaluation of penetration enhancement and peptidase inhibition properties (2008), Eur. J. Pharm. Sci., 33, 166-176.
Organisms: Bos taurus, Sus scrofa
Substrates and products: hippuryl-L-phenylalanine + H2O -> hippuric acid + L-phenylalanine (assay substrate) [Bos taurus]
Inhibitors (-): chitosan citrate [Bos taurus, Sus scrofa]; chitosan hydrochloride [Bos taurus, Sus scrofa]
Ki: residual enzyme activity, 0.2% chitosan hydrochloride 55% activity, 0.2% chitosan citrate 0% activity, 0.04% 8% activity, 0.02% 15% activity, 0.01% 65% activity [Bos taurus]
Source tissue: mucosa (vaginal mucosa) [Sus scrofa]
pH optimum: 6.5 (activity assay, suboptimal condition because chitosan is soluble only until pH 6-6.5) [Bos taurus]
pH range: 7-8 [Bos taurus]
Temperature optimum: 22 °C (activity assay at room temperature) [Bos taurus]
Names used: carboxypeptidase a [Sus scrofa, Bos taurus]

Pedroche, J.; Yust, M.M.; Lqari, H.; Megias, C.; Giron-Calle, J.; Alaiz, M.; Vioque, J.; Millan, F. Obtaining of Brassica carinata protein hydrolysates enriched in bioactive peptides using immobilized digestive proteases (2007), Food Res. Int., 40, 931-938.
Organisms: Bos taurus
Source tissue: pancreas
pH optimum: 8 (hydrolysis of protein isolates of Brassica carinata in a batch reactor, trypsin, chymotrypsin, and carboxypeptidase A are used)
Temperature optimum: 50 °C (hydrolysis of protein isolates of Brassica carinata in a batch reactor, trypsin, chymotrypsin, and carboxypeptidase A are used)
Application: food industry (Brassica carinata protein hydrolysates could be used for developing functional foods for the treatment of heart and related diseases)
Names used: carboxypeptidase a

Prabhakar, S.; Chen, M.; Elpidina, E.N.; Vinokurov, K.S.; Smith, C.M.; Marshall, J.; Oppert, B. Sequence analysis and molecular characterization of larval midgut cDNA transcripts encoding peptidases from the yellow mealworm, Tenebrio molitor L (2007), Insect Mol. Biol., 16, 455-468.
Organisms: Tenebrio molitor
Protein: A1XG97, A1XG98, A1XG99, A1XGA0, A1XGA1, A1XGA2, A1XGA3 (A1XG97: clone ID AM1-02, carboxypeptidase A; A1XG98: clone ID AM3-75, carboxypeptidase A; A1XG99: clone ID AM1-30, carboxypeptidase A homolog; A1XGA0: clone ID AM1-72, carboxypeptidase A homolog; A1XGA1: clone ID AM2-60, carboxypeptidase A; A1XGA2: clone ID AM2-51, carboxypeptidase A; A1XGA3: clone ID L4-60, carboxypeptidase A)
Metals and ions: Zn2+ (a zinc binding site is indentified by sequence analysis of cDNA clones)
Source tissue: anterior midgut; larva; posterior midgut
Molecular weight: 33520 Da (predicted molecular mass, clone ID AM2-51, carboxypeptidase A); 34650 Da (predicted molecular mass, clone ID AM1-02, carboxypeptidase A); 34860 Da (predicted molecular mass, clone ID AM1-72, carboxypeptidase A homolog); 34870 Da (predicted molecular mass, clone ID AM2-60, carboxypeptidase A); 34900 Da (predicted molecular mass, clone ID AM1-30, carboxypeptidase A homolog); 34990 Da (predicted molecular mass, clone ID AM3-75, carboxypeptidase A); 34990 Da (predicted molecular mass, clone ID L4-60, carboxypeptidase A)
pI: 5.08 (predicted pI value, clone ID AM1-02, carboxypeptidase A); 5.08 (predicted pI value, clone ID AM1-30, carboxypeptidase A homolog); 5.08 (predicted pI value, clone ID AM3-75, carboxypeptidase A); 5.08 (predicted pI value, clone ID L4-60, carboxypeptidase A); 5.3 (predicted pI value, clone ID AM1-72, carboxypeptidase A homolog); 5.3 (predicted pI value, clone ID AM2-60, carboxypeptidase A); 6.2 (predicted pI value, clone ID AM2-51, carboxypeptidase A)
Cloning: four cDNA libraries are constructed using the SMART cDNA construction kit, the PCR fragments are cloned directly into a plasmid using a TOPO TA cloning kit
Names used: carboxypeptidase a

Pedroche, J.; Yust, M.d.e.l.M.; Lqari, H.; Megias, C.; Giron-Calle, J.; Alaiz, M.; Vioque, J.; Millan, F. Production of Brassica carinata protein hydrolyzates with a high Fischers ratio using immobilized proteases (2006), J. Agric. Food Chem., 54, 7621-7627.
Organisms: Bos taurus
Source tissue: pancreas
pH optimum: 8 (hydrolysis of protein isolates of Brassica carinata in a batch reactor, trypsin, chymotrypsin, and carboxypeptidase A are used)
Temperature optimum: 50 °C (hydrolysis of protein isolates of Brassica carinata in a batch reactor, trypsin, chymotrypsin, and carboxypeptidase A are used)
Application: food industry (hydrolyzates could be used for preparing special diets when there is a need to increase the supply of branched amino acids and/or reduce the intake of aromatic amino acids)
Names used: carboxypeptidase a

Yanes, O.; Aviles, F.X.; Roepstorff, P.; J?rgensen, T.J. Exploring the "intensity fading" phenomenon in the study of noncovalent interactions by MALDI-TOF mass spectrometry (2007), J. Am. Soc. Mass Spectrom., 18, 359-367.
Organisms: Bos taurus
Inhibitors (-): potato carboxypeptidase inhibitor (PCI)
Source tissue: pancreas
Names used: carboxypeptidase a; CPA

Chong, C.R.; Auld, D.S. Catalysis of zinc transfer by D-penicillamine to secondary chelators (2007), J. Med. Chem., 50, 5524-5527.
Organisms: Bos taurus
Substrates and products: dansylglycylglycyl-L-tryptophan + H2O -> ? (assay substrate)
Metals and ions: Zn2+
Inhibitors (-): D-penicillamine (catalyzes Zn2+ transfer from carboxypeptidase A to chelators, catalytic chelation)
Purification: using a CABS-sepharose affinity column
Names used: carboxypeptidase a

Yanes, O.; Nazabal, A.; Wenzel, R.; Zenobi, R.; Aviles, F.X. Detection of noncovalent complexes in biological samples by intensity fading and high-mass detection MALDI-TOF mass spectrometry (2006), J. Proteome Res., 5, 2711-2719.
Organisms: Homo sapiens
Substrates and products: N-(4-methoxyphenylazoformyl)-Phe-OH + H2O -> ? (substrate for inhibition assay)
Inhibitors (-): leech carboxypeptidase inhibitor (LCI); potato carboxypeptidase inhibitor (PCI); tick carboxypeptidase inhibitor (TCI)
Application: medicine (carboxypeptidase A is an interesting biomedical target enzyme as it is involved in prostate cancer)
Names used: carboxypeptidase a; CPA; hCPA

Hao, X.K.; Liu, J.Y.; Yue, Q.H.; Wu, G.J.; Bai, Y.J.; Yin, Y. In vitro and in vivo prodrug therapy of prostate cancer using anti-gamma-Sm-scFv/hCPA fusion protein (2006), Prostate, 66, 858-866.
Organisms: Homo sapiens
Source tissue: lung (the cDNA of hCPA is obtained by RT-PCR from lung tissues); prostate cancer cell line (PC-3m human prostate cancer cell line)
Cloning: a gamma-SmscFv/hCPA fusion protein is constructed, the pGEX-4T-1 and pUC19 vectors are used, recombinant proteins are expressed in Escherichia coli DH5alpha cells
Purification: purified with GST affinity chromatography
Application: medicine (fusion protein design is successful in providing targeted inhibition of tumor growth in prostate cancer, the design can be used to construct other fusion genes)
Names used: carboxypeptidase a; CPA; hCPA

Cowieson, N.P.; Miles, A.J.; Robin, G.; Forwood, J.K.; Kobe, B.; Martin, J.L.; Wallace, B.A. Evaluating protein:protein complex formation using synchrotron radiation circular dichroism spectroscopy (2008), Proteins, 70, 1142-1146.
Organisms: Bos taurus
Inhibitors (-): latexin
Names used: carboxypeptidase a

Niemirowicz, G.; Parussini, F.; Agueero, F.; Cazzulo, J.J. Two metallocarboxypeptidases from the protozoan Trypanosoma cruzi belong to the M32 family, found so far only in prokaryotes (2007), Biochem. J., 401, 399-410.
Organisms: Trypanosoma cruzi
Protein: mcar-2 (Q6ZXB9)
Substrates and products: N-(3-[2-furyl]acryloyl)-Phe-Phe -> ?
Activators (+): Co2+ (stimulates, at 1 mM 168% activity relative to control)
Inhibitors (-): EDTA (10 mM strongly inhibits); PMSF at 2 mM, E-64 at 0.001 mM and Mn2+, Ni2+, Ca2+ and Mg2+ at 1 mM have no effect on activity; o-phenanthroline (1 mM strongly inhibits); Zn2+ (at 0.1 mM 27.5% activity relative to control)
KM: 0.024 mM for N-(3-[2-furyl]acryloyl)-Phe-Phe (in the absence of Co2+); 0.034 mM for N-(3-[2-furyl]acryloyl)-Phe-Phe (in the presence of Co2+)
kcat: 7.6 s-1 for N-(3-[2-furyl]acryloyl)-Phe-Phe (in the absence of Co2+); 11 s-1 for N-(3-[2-furyl]acryloyl)-Phe-Phe (in the presence of Co2+)
Localisation: cytosol
Source tissue: epimastigote; metacyclic form
Subunits: x * 58300, sequence analysis, x * 58000, polyclonal anti-MCP-2 peptide serum
Molecular weight: 58000 Da (x * 58300, sequence analysis, x * 58000, polyclonal anti-MCP-2 peptide serum); 58300 Da (x * 58300, sequence analysis, x * 58000, polyclonal anti-MCP-2 peptide serum); 132000 Da (gel filtration)
pH optimum: 7.6
pH range: 7.6-8
Thermal stability: residual activity after 5 min of incubation at 50°C is 27.5%, the enzyme is not thermostable
Cloning: expressed in Escherichia coli XL1 Blue cells as catalytically active poly-His-tagged recombinant enzyme. GST-fusion proteins expressed in Escherichia coli BL21 Codon Plus (DE3) cells
Purification: purified in one step using Co-NTA resin
Application: drug development (potential target for drug development)
Names used: MCP-2